Text mining of the figure suggests these Homo sapiens genes: IFNR, TBK1, IRF3, TLR3, CIITA, TRAF3, STAT1, IRF9, TYK2, JAK1, RIGI, OAS2, MX1, MX2, ISG20, IFIT1, ISG15, SLA2, B2M, RFX5, CREB1, NFYB, CD74, SCARB2, CTSB, LGMN, PAM

Caption: Schematic model illustrating potential pathways after PRRSV infection in PAMs with identified DEPs based on our study. Four pathways (Toll-like receptor signaling pathway, JAK-STAT signaling pathway, RIG-I-like receptor signaling pathway and MHC class I and MHC class II antigen presentation pathway) were shown. Each block represents a protein with the values of fold change of log2 transformation
Paper: In vivo quantitative proteomic analysis of porcine alveolar macrophages in PRRSV-infected pigs. Ying Wei, et al. Virol Sin. 2025 Apr;40(2). PMC12131027, F5
Pathway figure: Schematic model illustrating potential pathways after PRRSV infection in PAMs with identified DEPs based on our study
